IL17RC: innate immunity interactions
Curated in InnateDB. Organism: Homo sapiens.

Complex of 3 interactors (physical association). solid phase assay, PMID 18684971
Complex of 3 interactors (physical association). surface plasmon resonance, PMID 19838198
IL17RA interacts with IL17RC (physical association). anti tag coimmunoprecipitation, epithelial cell, embryonic kidney cell line, PMID 16785495; anti bait coimmunoprecipitation, epithelial cell, embryonic kidney cell line, PMID 16785495
IL17RC interacts with IL17A (physical association). fluorescence-activated cell sorting, fibroblast, kidney cell line, PMID 17911633; solid phase assay, PMID 18684971; surface plasmon resonance, PMID 19838198
IL17RC interacts with IL17F (physical association). fluorescence-activated cell sorting, fibroblast, kidney cell line, PMID 17911633; solid phase assay, PMID 18684971; surface plasmon resonance, PMID 19838198
IL17RC interacts with Il17f (physical association). fluorescence-activated cell sorting, epithelial cell, embryonic kidney cell line, PMID 17911633